Pathway figure: Neurotrophin Trafficking via Trk Receptors
Paper: Mechanisms of Neurotrophin Trafficking via Trk Receptors. Emily Scott-Solomon, et al. Mol Cell Neurosci. 2018 Sep;91:25-33. PMC6128733, F1
Automatic matches of the figure's words to Homo sapiens gene names (unchecked): SNAPIN, NGF, RAC1, EGR3, MEF2D, SRF

Caption: (a) In axon terminals, NGF promotes endocytosis of its TrkA receptors by activating a signaling pathway that involves PLCγ1, calcineurin, and dynamin1. NGF-TrkA-containing signaling endosomes promote local growth events and are also retrogradely transported back to neuronal soma. TrkA endosomal signaling controls its own vesicular trafficking by stimulating breakdown of a dense actin meshwork in axon terminals. (b) Activated Trk receptors are transported along axonal microtubules in endosomes, positive for Rab5 or Rab7, by dynein motors. Trk receptors interact with dynein motors either directly or indirectly via adaptors. Trk signaling actively recruits dynein motors via phosphorylation of dynein intermediate chains. (c) In cell bodies, axon-derived Trk endosomes are exocytosed to soma surfaces where they interact with nascent receptors to influence their forward trafficking to axons (transcytosis). Persistent Trk signaling may be facilitated by Coronin-1-mediated local recycling, which allows receptors to evade lysosomal fusion and degradation. (d) Somatic signaling by Trk endosomes activates transcriptional programs necessary for survival and growth. (e) A sub-set of axon-derived Trk endosomes signal locally in dendrites to modulate the assembly of post-synaptic components.
